Organism: Sulfurimonas denitrificans (strain ATCC 33889 / DSM 1251) (Thiomicrospira denitrificans (strain ATCC 33889 / DSM 1251))

Sub-pathway: CoA from (R)-pantothenate
Step 1 of 5: Type III pantothenate kinase, gene coaX (Suden_0888), UniProt Q30S65, EC 2.7.1.33
  (R)-pantothenate + ATP = (R)-4'-phosphopantothenate + ADP + H(+) [RHEA:16373]
  Cofactors: NH4(+), K(+)
  Location: Cytoplasm
  Function: Catalyzes the phosphorylation of pantothenate (Pan), the first step in CoA biosynthesis.
  Evidence for the pathway: by sequence model
Step 5 of 5: Dephospho-CoA kinase, gene coaE (Suden_2047), UniProt Q30NW0, EC 2.7.1.24
  3'-dephospho-CoA + ATP = ADP + CoA + H(+) [RHEA:18245]
  Location: Cytoplasm
  Evidence for the pathway: by sequence model

Pathway: coenzyme A biosynthesis (cofactor biosynthesis) in Sulfurimonas denitrificans (strain ATCC 33889 / DSM 1251) (Thiomicrospira denitrificans (strain ATCC 33889 / DSM 1251)).
